A human disease entry

Genes
* AIP (AHR interacting HSP90 co-chaperone)
* GNAS (GNAS complex locus)
* GPR101 (G protein-coupled receptor 101)

Pathways
* Growth hormone synthesis, secretion and action (hsa04935)
* Neuroendocrine signaling pathway of hypothalamus-pituitary axis (hsa04900)

Networks
* GHRH-GH-IGF signaling (nt06324)

Drugs
* Bromocriptine mesylate
* Pegvisomant
* Octreotide acetate
* Lanreotide acetate
* Pasireotide pamoate
* Paltusotine hydrochloride

This disease is Acromegaly.
KEGG disease H01483
Category: Endocrine and metabolic disease

Acromegaly (ACM) is a disorder characterized by increased circulating GH and IGF-I (a GH-induced liver protein) levels that is associated with significant morbidity and excess mortality. Patients with persistently elevated GH and IGF-I levels have an increased risk of multiple comorbidities, including left ventricular dysfunction, obstructive sleep apnea, arthritis, impaired glucose tolerance, and colonic polyps. Most cases of ACM occur as a result of a sporadic GH-secreting pituitary adenoma (PA). However, ACM can occur in a familial setting, either associated with other endocrine abnormalities or as an isolated disorder. Somatic activating mutations in the GNAS gene, which encodes for the Gs-alpha subunit of G-proteins, are found in up to 40% of sporadic GH-secreting PA. Familial ACM can occur in the context of rare inherited syndromes such as familial isolated pituitary adenoma (FIPA), which is caused in 15-20% of cases by aryl hydrocarbon receptor interacting protein (AIP) gene germline mutations. Moreover, a recurrent mutation was found in GPR101 in some patients with non-familial ACM.

Parent group
* Excessive secretion of growth hormone

Classification
* Human diseases in ICD-11 classification > 05 Endocrine, nutritional or metabolic diseases > Endocrine diseases > Disorders of the pituitary hormone system > 5A60  Hyperfunction of pituitary gland
* Pathway-based classification of diseases > Endocrine system > nt06324  GHRH-GH-IGF signaling

Cross-references
* ICD-11: 5A60.0
* MeSH: D000172
* OMIM: 300943 102200

References
* Capatina C and Wass JA. 60 YEARS OF NEUROENDOCRINOLOGY: Acromegaly. J Endocrinol 226:T141-60 (2015) PMID:26136383 [description, gene, drug]
* Ferrau F et al. Analysis of GPR101 and AIP genes mutations in acromegaly: a multicentric study. Endocrine 54:762-767 (2016) PMID:26815903 [GPR101 AIP]
* Trivellin G et al. Gigantism and acromegaly due to Xq26 microduplications and GPR101 mutation. N Engl J Med 371:2363-74 (2014) PMID:25470569 [GPR101]
